MNXR147702: protein-tyrosine-phosphate phosphohydrolase

Reaction: 2 H(+) (MNXM1) + Protein tyrosine (MNXM7713) + phosphate (MNXM9) = Protein tyrosine phosphate (MNXM728695) + H2O (WATER)
Mass and charge balanced.
Compounds:
- H(+) (MNXM1; mnx:PROTON), H, charge 1, SMILES [H+]
- Protein tyrosine (MNXM7713; keggC:C00585), C10H10N2O3*2, charge 0, SMILES [*]NC(=O)[C@H](CC1=CC=C(O)C=C1)NC([*])=O
- phosphate (MNXM9; chebi:43474), HO4P, charge -2, SMILES [H]OP(=O)([O-])[O-]
- Protein tyrosine phosphate (MNXM728695; keggC:C01167), C10H11N2O6P*2, charge 0, SMILES [*]NC(=O)[C@H](CC1=CC=C(OP(=O)(O)O)C=C1)NC([*])=O
- H2O (WATER; mnx:WATER), H2O, charge 0, SMILES [H]O[H]
EC numbers: 3.1.3.48 (protein-tyrosine-phosphatase)

The same reaction in each source database:
- KEGG R02585 (protein-tyrosine-phosphate phosphohydrolase): Protein tyrosine phosphate + H2O <=> Protein tyrosine + Orthophosphate
- ModelSEED rxn06182 (Protein-tyrosine-phosphate phosphohydrolase; R02585): H2O + Protein tyrosine phosphate = Phosphate + Protein tyrosine
